Organism: Homo sapiens
Source: Cellinker, type

Members (34):
1. CALR, CCL21, CNIH1, COL1A1, COL1A2, COL3A1, COL4A1, COL4A2, COL4A3, COL4A5, COL4A6, CTHRC1, F3, FBLN1, FBLN2, FGF2, FN1, FRZB, MBL2, MYOC, NKD2, PLG, SFRP2, SFRP5, SLC7A5, TGFA, THBS1, THBS2, VCAN, VEGFA, VWF, WNT11, WNT3A, WNT5A

Category: Secreted protein to ECM interaction